A KEGG ortholog group

[Functional classification]
- KEGG Orthology (KO) > Brite Hierarchies > Protein families: genetic information processing > Transcription factors
- Transcription factors > Prokaryotic type > Helix-turn-helix > AraC family

This ortholog is AraC family transcriptional regulator.
KEGG ortholog K07506

[Genes in model organisms]
- Pseudomonas aeruginosa PAO1: PA2696, PA3898

[Cross-references]
- COG: COG2207
